Model Status (CellML model, repository Biosimulant/models)

Publication: PMID 16339881

This model is known to run in OpenCell and COR to reproduce the output shown in the publication. The units have been checked and they are consistent.
Abstract: The determinants of relaxation in cardiac muscle are poorly understood, yet compromised relaxation accompanies various pathologies and impaired pump function. In this study, we develop a model of active contraction to elucidate the relative importance of the [Ca2+]i transient magnitude, the unbinding of Ca2+ from troponin C (TnC), and the length-dependence of tension and Ca2+ sensitivity on relaxation. Using the framework proposed by one of our researchers, we extensively reviewed experimental literature, to quantitatively characterize the binding of Ca2+ to TnC, the kinetics of tropomyosin, the availability of binding sites, and the kinetics of crossbridge binding after perturbations in sarcomere length. Model parameters were determined from multiple experimental results and modalities (skinned and intact preparations) and model results were validated against data from length step, caged Ca2+, isometric twitches, and the half-time to relaxation with increasing sarcomere length experiments. A factorial analysis found that the [Ca2+]i transient and the unbinding of Ca2+ from TnC were the primary determinants of relaxation, with a fivefold greater effect than that of length-dependent maximum tension and twice the effect of tension-dependent binding of Ca2+ to TnC and length-dependent Ca2+ sensitivity. The affects of the [Ca2+]i transient and the unbinding rate of Ca2+ from TnC were tightly coupled with the effect of increasing either factor, depending on the reference [Ca2+]i transient and unbinding rate.
The original publication reference is cited below:
A Quantitative Analysis of Cardiac Myocyte Relaxation: A Simulation Study, Steven Niederer, Peter Hunter, Nicholas Smith, 2006 Biophysical Journal , 90 1697-1722 PubMed ID: 16339881

Component intracellular_ion_concentrations
  values: TRPN = 0.0675931 mM
  Ca_b = Ca_TRPN_Max - TRPN
  d(TRPN)/dtime = J_TRPN
  Ca_i = {1000 * 1.8433e-07 if time < 1; 1000 * (1.055 * (time / 1000)^3 - 0.03507 * (time / 1000)^2 + 0.0003992 * time / 1000 - 1.356e-06) if time >= 10 and time < 15; 1000 * (0.014 * (time / 1000)^3 - 0.002555 * (time / 1000)^2 + 0.0001494 * time / 1000 - 1.428e-06) if time >= 15 and time < 55; 1000 * (1.739e-05 * (time / 1000)^3 - 3.209e-06 * (time / 1000)^2 - 5.689e-06 * time / 1000 + 1.719e-06) if time >= 55 and time < 250; 1000 * (0.0001321 * (time / 1000)^4 - 0.0002197 * (time / 1000)^3 + 0.0001374 * (time / 1000)^2 - 3.895e-05 * time / 1000 + 4.441e-06) if time >= 250 and time < 490; otherwise 1000 * 1.2148e-07}
Component tropomyosin
  values: z = 0.0144179, alpha_0 = 0.008 per ms, alpha_r1 = 0.002 per ms, alpha_r2 = 0.00175 per ms, n_Rel = 3, K_z = 0.15, n_Hill = 3, Ca_50ref = 0.00105 mM, z_p = 0.85, beta_1 = -4
  K_2 = alpha_r2 * z_p^n_Rel / (z_p^n_Rel + K_z^n_Rel) * (1 - n_Rel * K_z^n_Rel / (z_p^n_Rel + K_z^n_Rel))
  K_1 = alpha_r2 * z_p^(n_Rel - 1) * n_Rel * K_z^n_Rel / (z_p^n_Rel + K_z^n_Rel)^2
  z_max = (alpha_0 / (Ca_TRPN_50 / Ca_TRPN_Max)^n_Hill - K_2) / (alpha_r1 + K_1 + alpha_0 / (Ca_TRPN_50 / Ca_TRPN_Max)^n_Hill)
  Ca_50 = Ca_50ref * (1 + beta_1 * (lambda - 1))
  Ca_TRPN_50 = Ca_50 * Ca_TRPN_Max / (Ca_50 + k_Ref_off / k_on * (1 - (1 + beta_0 * (lambda - 1)) * 0.5 / gamma_trpn))
  alpha_Tm = alpha_0 * (Ca_b / Ca_TRPN_50)^n_Hill
  beta_Tm = alpha_r1 + alpha_r2 * z^(n_Rel - 1) / (z^n_Rel + K_z^n_Rel)
  d(z)/dtime = alpha_Tm * (1 - z) - beta_Tm * z
Component troponin
  values: Ca_TRPN_Max = 0.07 mM, k_on = 100 per mM per ms, k_Ref_off = 0.2 per ms, gamma_trpn = 2
  k_off = {k_Ref_off * (1 - Tension / (gamma_trpn * T_ref)) if 1 - Tension / (gamma_trpn * T_ref) > 0.1; otherwise k_Ref_off * 0.1}
  J_TRPN = (Ca_TRPN_Max - TRPN) * k_off - Ca_i * TRPN * k_on
Component Myofilaments
  ExtensionRatio = {1 if time > 1000; otherwise 1}
  lambda_prev = ExtensionRatio
  dExtensionRatiodt = 0
  lambda = {ExtensionRatio if ExtensionRatio > 0.8 and ExtensionRatio <= 1.15; 1.15 if ExtensionRatio > 1.15; otherwise 0.8}
Component filament_overlap
  values: beta_0 = 4.9
  overlap = 1 + beta_0 * (lambda - 1)
Component length_independent_tension
  values: T_ref = 56.2 N per mm2
  T_Base = T_ref * z / z_max
Component isometric_tension
  T_0 = T_Base * overlap
Component Cross_Bridges
  values: a = 0.35, Q_1 = 0, Q_2 = 0, Q_3 = 0, A_1 = -29, A_2 = 138, A_3 = 129, alpha_1 = 0.03 per ms, alpha_2 = 0.13 per ms, alpha_3 = 0.625 per ms
  Q = Q_1 + Q_2 + Q_3
  Tension = {T_0 * (a * Q + 1) / (1 - Q) if Q < 0; otherwise T_0 * (1 + (a + 2) * Q) / (1 + Q)}
  d(Q_1)/dtime = A_1 * dExtensionRatiodt - alpha_1 * Q_1
  d(Q_2)/dtime = A_2 * dExtensionRatiodt - alpha_2 * Q_2
  d(Q_3)/dtime = A_3 * dExtensionRatiodt - alpha_3 * Q_3